Organisms with evidence: not recorded in this copy
Source: MetaCyc
The source copy stores no step order; order and directions below are inferred from shared metabolites.

Steps:
1. a CoxE protein + [CoxF]-bound-Cu2+ => CoxE-[CoxF-Cu2+]
   no enzyme is linked to this step in the database
   follows step 6, 4
2. an electron-transfer quinol + CoxE-[CoxF-Cu2+] => an electron-transfer quinone + CoxE-[CoxF-Cu+]
   no enzyme is linked to this step in the database
3. cytidylyl molybdenum cofactor (dioxo) + S0 + ATP + an electron-transfer quinol => cytidylyl molybdenum cofactor (sulfo-dioxo) + an electron-transfer quinone + ADP + phosphate
   enzyme: CoxD sulfurtransferase, gene not recorded
4. CoxE-[CoxF-Cu+] + an [aerobic carbon monoxide dehydrogenase]-L-cysteine + cytidylyl molybdenum cofactor (sulfo-dioxo) => cytidylyl copper-molybdenum cofactor + a CoxE protein + a CoxF protein
   enzyme: CoxE chaperone/copper transferase, gene not recorded
   follows step 2
5. phytate + Cu2+ => CuII-phytate (spontaneous)
6. CuII-phytate + a CoxF protein + H2O => [CoxF]-bound-Cu2+ + a D myo-inositol penta kis phosphate + phosphate
   enzyme: phytase (copper-releasing), gene not recorded
   follows step 4

Pathway name: cytidylyl copper-molybdenum cofactor biosynthesis

Identifier: PWY-8163
Synonyms: [CuSMoO2] cluster biosynthesis
Pathway class: Molybdenum-Containing Cofactor Biosynthesis
Expected taxonomic range: Bacteria
